Pathway: tetrahydrofolate interconversion
Organism: Edwardsiella ictaluri (strain 93-146)

Class: One-carbon metabolism

Member: Bifunctional protein FolD, gene folD (NT01EI_3003), UniProt C5B8V3, EC 1.5.1.5, 3.5.4.9
  (6R)-5,10-methylene-5,6,7,8-tetrahydrofolate + NADP(+) = (6R)-5,10-methenyltetrahydrofolate + NADPH [RHEA:22812]
  (6R)-5,10-methenyltetrahydrofolate + H2O = (6R)-10-formyltetrahydrofolate + H(+) [RHEA:23700]
  Function: Catalyzes the oxidation of 5,10-methylenetetrahydrofolate to 5,10-methenyltetrahydrofolate and then the hydrolysis of 5,10-methenyltetrahydrofolate to 10-formyltetrahydrofolate.
  Evidence for the pathway: by sequence model
Member: Serine hydroxymethyltransferase, gene glyA (NT01EI_3190), UniProt C5BEV2, EC 2.1.2.1
  (6R)-5,10-methylene-5,6,7,8-tetrahydrofolate + glycine + H2O = (6S)-5,6,7,8-tetrahydrofolate + L-serine [RHEA:15481]
  Cofactors: pyridoxal 5'-phosphate
  Location: Cytoplasm
  Function: Catalyzes the reversible interconversion of serine and glycine with tetrahydrofolate (THF) serving as the one-carbon carrier. This reaction serves as the major source of one-carbon groups required for the biosynthesis of purines, thymidylate, methionine, and other important biomolecules. Also exhibits THF-independent aldolase activity toward beta-hydroxyamino acids, producing glycine and aldehydes, via a retro-aldol mechanism.
  Evidence for the pathway: by sequence model
